Pathway figure: Model of Gata4 transcriptional regulation in atrial septation
Paper: Gata4 potentiates second heart field proliferation and Hedgehog signaling for cardiac septation. Lun Zhou, et al. Proc Natl Acad Sci U S A. 2017 Feb 21;114(8):E1422-E1431. PMC5338429, F7
Candidate Homo sapiens genes, from OCR of the figure and alias matching: GATA4, GLI1, CDK4, PTEN

Caption: Model of Gata4 transcriptional regulation in atrial septation. Gata4 acts upstream of both Hh signaling and the Pten/Cdk4/Cyclin D2 pathways. These pathways appear to be independent, and rescue of either pathway prevents CHDs in Gata4 heterozygote knockouts, supporting a model in which combined deficiency of both pathways is required for CHD pathogenesis.
